Transport  Outer Membrane in Escherichia coli
Subsystem of Feist2007_EcMetabol_flux2 (BioModels MODEL3023641273), a genome-scale metabolic model of Escherichia coli. It holds 39 reactions and 25 genes.

reaction | equation | compartment | EC | gene rule | PMID
14GLUCANtexi: 1 4 alpha D glucan transport via diffusion extracellular to periplasm irreversible | 1 4 alpha D glucan [extra_organism] -> 1 4 alpha D glucan [periplasm] | several | 2.4.1.161 | lamB [b4036] | - Closed in the default model.
ACNAMtex: N acetylneuraminate transport via diffusion extracellular to periplasm | N Acetylneuraminate [extra_organism] <-> N Acetylneuraminate [periplasm] | several | - | nanC [b4311] or ompF [b0929] or ompC [b2215] | -
ADNtex: adenosine transport via diffusion extracellular to periplasm | Adenosine [extra_organism] <-> Adenosine [periplasm] | several | - | tsx [b0411] | -
ADOCBLtonex: Adenosylcobalimin transport via ton system extermal | Adenosylcobalamin [extra_organism] + H [periplasm] -> H [cytosol] + Adenosylcobalamin [periplasm] | several | - | btuB [b3966] and (tonB [b1252] and exbD [b3005] and exbB [b3006]) | -
ARBTNtex: aerobactin secretion to extracellular | aerobactin minus Fe3 [periplasm] + H [periplasm] -> H [cytosol] + aerobactin minus Fe3 [extra_organism] | several | - | - | -
ARBTNtonex: aerobactin transport via ton system extracellular | Aerobactin [extra_organism] + H [periplasm] -> H [cytosol] + Aerobactin [periplasm] | several | - | - | -
CBItonex: Cobinamide transport via ton system extermal | Cobinamide [extra_organism] + H [periplasm] -> H [cytosol] + Cobinamide [periplasm] | several | - | btuB [b3966] and (tonB [b1252] and exbD [b3005] and exbB [b3006]) | -
CBL1tonex: Cob 1 alamin transport via ton system extermal | Cob I alamin [extra_organism] + H [periplasm] -> H [cytosol] + Cob I alamin [periplasm] | several | - | btuB [b3966] and (tonB [b1252] and exbD [b3005] and exbB [b3006]) | -
CPGNtonex: Coprogen transport via ton system extracellular | coprogen [extra_organism] + H [periplasm] -> H [cytosol] + coprogen [periplasm] | several | - | fhuE [b1102] and (tonB [b1252] and exbD [b3005] and exbB [b3006]) | -
CUt3: copper transport out via proton antiport | Cu [cytosol] + H [extra_organism] -> H [cytosol] + Cu [extra_organism] | several | - | cusC [b0572] and cusF [b0573] and cusB [b0574] and cusA [b0575] | -
DADNtex: deoxyadenosine transport via diffusion extracellular to periplasm | Deoxyadenosine [extra_organism] <-> Deoxyadenosine [periplasm] | several | - | tsx [b0411] | -
DCYTtex: deoxycytidine transport via diffusion extracellular to periplasm | Deoxycytidine [extra_organism] <-> Deoxycytidine [periplasm] | several | - | tsx [b0411] | -
DDCAtexi: Fatty acid dodecanoate transport via facilitated irreversible diffusion extracellular to periplasm | Dodecanoate n C120 [extra_organism] -> Dodecanoate n C120 [periplasm] | several | - | fadL [b2344] | -
DURItex: deoxyuridine transport via diffusion extracellular to periplasm | Deoxyuridine [extra_organism] <-> Deoxyuridine [periplasm] | several | - | tsx [b0411] | -
FE3DCITtonex: ferric dicitrate transport via ton system extracellular | Fe III dicitrate [extra_organism] + H [periplasm] -> H [cytosol] + Fe III dicitrate [periplasm] | several | - | fecA [b4291] and (tonB [b1252] and exbD [b3005] and exbB [b3006]) | -
FE3DHBZStonex: ferric 2 3 dihydroxybenzoylserine transport via ton system extracellular | ferric 2 3 dihydroxybenzoylserine [extra_organism] + H [periplasm] -> H [cytosol] + ferric 2 3 dihydroxybenzoylserine [periplasm] | several | - | (fiu [b0805] and (tonB [b1252] and exbD [b3005] and exbB [b3006])) or (cirA [b2155] and (tonB [b1252] and exbD [b3005] and exbB [b3006])) | -
FE3HOXtonex: Fe III hydroxamine transport via ton system extracellular | Fe III hydroxamate [extra_organism] + H [periplasm] -> H [cytosol] + Fe III hydroxamate [periplasm] | several | - | fhuA [b0150] and (tonB [b1252] and exbD [b3005] and exbB [b3006]) | -
FECRMtonex: ferrichrome transport via ton system extracellular | Ferrichrome [extra_organism] + H [periplasm] -> H [cytosol] + Ferrichrome [periplasm] | several | - | fhuA [b0150] and (tonB [b1252] and exbD [b3005] and exbB [b3006]) | -
FEENTERtonex: Fe enterobactin transport via ton system extracellular | Fe enterobactin [extra_organism] + H [periplasm] -> H [cytosol] + Fe enterobactin [periplasm] | several | - | fepA [b0584] and (tonB [b1252] and exbD [b3005] and exbB [b3006]) | -
FEOXAMtonex: ferroxamine transport via ton system extracellular | ferroxamine [extra_organism] + H [periplasm] -> H [cytosol] + ferroxamine [periplasm] | several | - | fhuA [b0150] and (tonB [b1252] and exbD [b3005] and exbB [b3006]) | -
GLCtexi: D glucoseMaltotriose transport via diffusion extracellular to periplasm irreversible | D Glucose [extra_organism] -> D Glucose [periplasm] | several | - | lamB [b4036] | - Closed in the default model.
GUAtex: Guanine transport via diffusion extracellular to periplasm | Guanine [extra_organism] <-> Guanine [periplasm] | several | - | tsx [b0411] | -
H2Otex: H2O transport via diffusion extracellular to periplasm | H2O [extra_organism] <-> H2O [periplasm] | several | - | ompN [b1377] or ompF [b0929] or ompC [b2215] or phoE [b0241] or spontaneous or ompL [b3875] or ompG [b1319] or ompA [b0957] | -
HDCAtexi: Hexadecanoate transport via facilitated irreversible diffusion extracellular to periplasm | Hexadecanoate n C160 [extra_organism] -> Hexadecanoate n C160 [periplasm] | several | - | fadL [b2344] | -
HDCEAtexi: Hexadecenoate transport via facilitated irreversible diffusion extracellular to periplasm | Hexadecenoate n C161 [extra_organism] -> Hexadecenoate n C161 [periplasm] | several | - | fadL [b2344] | -
INStex: inosine transport via diffusion extracellular to periplasm | Inosine [extra_organism] <-> Inosine [periplasm] | several | - | tsx [b0411] | -
K2L4Atex: KDO 2 lipid IV A transport via vector periplasm to extracellular | KDO 2 lipid IV A [periplasm] -> KDO 2 lipid IV A [extra_organism] | several | - | - | -
MALTHXtexi: maltohexaose transport via diffusion extracellular to periplasm irreversible | Maltohexaose [extra_organism] -> Maltohexaose [periplasm] | several | - | lamB [b4036] | - Closed in the default model.
MALTPTtexi: maltopentaoseMaltotriose transport via diffusion extracellular to periplasm irreversible | Maltopentaose [extra_organism] -> Maltopentaose [periplasm] | several | - | lamB [b4036] | - Closed in the default model.
MALTTRtexi: Maltotriose transport via diffusion extracellular to periplasm irreversible | Maltotriose [extra_organism] -> Maltotriose [periplasm] | several | - | lamB [b4036] | - Closed in the default model.
MALTTTRtexi: maltotetraoseMaltotriose transport via diffusion extracellular to periplasm irreversible | Maltotetraose [extra_organism] -> Maltotetraose [periplasm] | several | - | lamB [b4036] | - Closed in the default model.
MALTtexi: maltoseMaltotriose transport via diffusion extracellular to periplasm irreversible | Maltose [extra_organism] -> Maltose [periplasm] | several | - | lamB [b4036] | - Closed in the default model.
MINOHPtexi: myo inositol phosphate transport via diffusion extracellular to periplasm | myo Inositol hexakisphosphate [extra_organism] -> myo Inositol hexakisphosphate [periplasm] | several | - | - | -
OCDCAtexi: Octadecanoate transport via facilitated irreversible diffusion extracellular to periplasm | octadecanoate n C180 [extra_organism] -> octadecanoate n C180 [periplasm] | several | - | fadL [b2344] | -
OCDCEAtexi: Octadecenoate n C181 transport via facilitated irreversible diffusion extracellular to periplasm | octadecenoate n C181 [extra_organism] -> octadecenoate n C181 [periplasm] | several | - | fadL [b2344] | -
PHEMEtiex: protoheme transport irreversible out via diffusion periplasm to extracellular | Protoheme [periplasm] -> Protoheme [extra_organism] | several | - | - | -
TTDCAtexi: Tetradecanoate transport via facilitated irreversible diffusion extracellular to periplasm | tetradecanoate n C140 [extra_organism] -> tetradecanoate n C140 [periplasm] | several | - | fadL [b2344] | -
TTDCEAtexi: Tetradecenoate transport via facilitated irreversible diffusion extracellular to periplasm | tetradecenoate n C141 [extra_organism] -> tetradecenoate n C141 [periplasm] | several | - | fadL [b2344] | -
URItex: uridine transport via diffusion extracellular to periplasm | Uridine [extra_organism] <-> Uridine [periplasm] | several | - | tsx [b0411] | -